Glycolysis / Gluconeogenesis in Saccharomyces cerevisiae S288C
Subsystem of Smallbone2013 - Yeast metabolic model with modular rate law, merged with Pritchard 2002 (BioModels BIOMD0000000473), a genome-scale metabolic model of Saccharomyces cerevisiae S288C. It holds 8 reactions.
The model assigns no subsystems; reactions are grouped by the KEGG pathway of their KEGG reaction, so a group may be only a fragment of its pathway.

1. mitochondrial alcohol dehydrogenase
   acetaldehyde + NADH <=> ethanol + NAD  (cell)

2. aldehyde dehydrogenase (acetaldehyde, NADP)
   acetaldehyde + NADP(+) <=> acetate + NADPH  (cell)

3. aldehyde dehydrogenase (acetylaldehyde, NAD)
   acetaldehyde + NAD <=> acetate + NADH  (cell)

4. phosphoenolpyruvate carboxykinase
   ATP + oxaloacetate <=> ADP + CO2 + phosphoenolpyruvate  (cell)

5. enolase, EC 4.2.1.11
   2-phospho-D-glyceric acid <=> phosphoenolpyruvate  (cell)

6. pyruvate kinase, EC 2.7.1.40
   ADP + phosphoenolpyruvate <=> ATP + pyruvate  (cell)

7. phosphoglycerate kinase, EC 2.7.2.3
   1,3-bisphospho-D-glycerate + ADP <=> 3-phosphoglycerate + ATP  (cell)

8. phosphoglycerate mutase
   3-phosphoglycerate <=> 2-phospho-D-glyceric acid  (cell)